ABCD3
Organism: Homo sapiens
Identifier: P28288
Protein name: ATP-binding cassette sub-family D member 3

Regulation collected from pathway and interaction resources:
MYC (Myc proto-oncogene protein) activates ABCD3 [SPIKE; PMID 17093053]
PEX2 (Peroxisome biogenesis factor 2) activates ABCD3 [SIGNOR; PMID 27597759]
Binding partners, no direction known: ABCD1 [BioGRID, HPRD, Lit-BM-17, SPIKE; PMID 10551832, 17145710]; PEX19 [BioGRID, HINT, HPRD, IntAct, Lit-BM-17, SPIKE; PMID 11453642, 10704444, 10777694, 11883941, 14709540, 21102411, 16189514]

Intercellular roles and location: intracellular, receptor, transmembrane